RHEA:15717: 13-deoxydaunorubicin hydroxylase

Enzyme classification: EC 1.14.13.181, 13-deoxydaunorubicin hydroxylase
Equation: daunorubicin + NADPH + O2 + H(+) = doxorubicin + NADP(+) + H2O
Left side:
- daunorubicin [daunorubicin(1+)]: CHEBI:64677; formula C27H30NO10, charge 1; SMILES COc1cccc2c1C(=O)c1c(O)c3c(c(O)c1C2=O)C[C@@](O)(C(C)=O)C[C@@H]3O[C@H]1C[C@H]([NH3+])[C@H](O)[C@H](C)O1
- NADPH [NADPH(4−)]: CHEBI:57783; formula C21H26N7O17P3, charge -4; SMILES NC(=O)C1=CN([C@@H]2O[C@H](COP(=O)([O-])OP(=O)([O-])OC[C@H]3O[C@@H](n4cnc5c(N)ncnc54)[C@H](OP(=O)([O-])[O-])[C@@H]3O)[C@@H](O)[C@H]2O)C=CC1
- O2 [dioxygen]: CHEBI:15379; formula O2, charge 0; SMILES O=O
- H(+) [hydron]: CHEBI:15378; formula H, charge 1; SMILES [H+]
Right side:
- doxorubicin [doxorubicin(1+)]: CHEBI:64816; formula C27H30NO11, charge 1; SMILES COc1cccc2c1C(=O)c1c(O)c3c(c(O)c1C2=O)C[C@@](O)(C(=O)CO)C[C@@H]3O[C@H]1C[C@H]([NH3+])[C@H](O)[C@H](C)O1
- NADP(+) [NADP(3−)]: CHEBI:58349; formula C21H25N7O17P3, charge -3; SMILES NC(=O)c1ccc[n+]([C@@H]2O[C@H](COP(=O)([O-])OP(=O)([O-])OC[C@H]3O[C@@H](n4cnc5c(N)ncnc54)[C@H](OP(=O)([O-])[O-])[C@@H]3O)[C@@H](O)[C@H]2O)c1
- H2O [water]: CHEBI:15377; formula H2O, charge 0; SMILES O
Reaction SMILES (left to right): COC1=C2C(=O)C3=C(O)C4=C(C[C@@](O)(C(C)=O)C[C@@H]4O[C@H]4C[C@H]([NH3+])[C@H](O)[C@H](C)O4)C(O)=C3C(=O)C2=CC=C1.NC(=O)C1=CN([C@@H]2O[C@H](COP(=O)([O-])OP(=O)([O-])OC[C@H]3O[C@@H](N4C=NC5=C4N=CN=C5N)[C@H](OP(=O)([O-])[O-])[C@@H]3O)[C@@H](O)[C@H]2O)C=CC1.O=O.[H+]>>COC1=C2C(=O)C3=C(O)C4=C(C[C@@](O)(C(=O)CO)C[C@@H]4O[C@H]4C[C@H]([NH3+])[C@H](O)[C@H](C)O4)C(O)=C3C(=O)C2=CC=C1.NC(=O)C1=CC=C[N+]([C@@H]2O[C@H](COP(=O)([O-])OP(=O)([O-])OC[C@H]3O[C@@H](N4C=NC5=C4N=CN=C5N)[C@H](OP(=O)([O-])[O-])[C@@H]3O)[C@@H](O)[C@H]2O)=C1.[H]O[H]
Status: approved, chemically balanced.
Cross-references: MetaCyc RXN-14855; KEGG R06690

Enzymes curated in Swiss-Prot (1 proteins, 1 organisms):
- Streptomyces peucetius subsp. caesius: doxA, Cytochrome P-450 monooxygenase DoxA (Q93MI2; experimental; PMID:5365804)

Literature: PMID:9864343, PMID:5365804, PMID:9098063
